docosapentaenoic acid
Rattus norvegicus, Comparative Toxicogenomics Database, MeSH C026219

Docosapentaenoic acid results in decreased expression of protein:
- Ptgs2 (PMID 22476691)

Interactions in context:
- docosapentaenoic acid inhibits the reaction [Ethanol results in decreased expression of PLA2G6 protein] (PMID 25029343)
- docosapentaenoic acid inhibits the reaction [Dimethoate results in increased expression of PTGS2 protein] (PMID 22476691)

Effects on cell and tissue processes:
- Dimethoate inhibits the reaction [docosapentaenoic acid results in increased 17-beta-hydroxysteroid dehydrogenase (NADP+) activity], in Testis, Leydig Cells (PMID 22476691)
- Dimethoate promotes the reaction [docosapentaenoic acid results in decreased 17-beta-hydroxysteroid dehydrogenase (NADP+) activity], in Testis, Leydig Cells (PMID 22476691)
- docosapentaenoic acid results in decreased 17-beta-hydroxysteroid dehydrogenase (NADP+) activity, in Testis, Leydig Cells (PMID 22476691)
- docosapentaenoic acid results in increased 17-beta-hydroxysteroid dehydrogenase (NADP+) activity, in Testis, Leydig Cells (PMID 22476691)
- [docosapentaenoic acid co-treated with Dimethoate] affects arachidonic acid metabolic process, in Testis, Leydig Cells, Mitochondria (PMID 22476691)
- [Dimethoate co-treated with docosapentaenoic acid] results in decreased cholesterol biosynthetic process, in Testis, Leydig Cells, Mitochondria (PMID 22476691)
- [bisphenol A affects fatty acid metabolic process] which results in decreased abundance of docosapentaenoic acid, in Testis (PMID 36835180)
- Dimethoate promotes the reaction [docosapentaenoic acid results in increased lipid catabolic process], in Testis, Leydig Cells, Mitochondria (PMID 22476691)
- docosapentaenoic acid inhibits the reaction [Dimethoate results in increased lipid catabolic process], in Testis, Leydig Cells, Mitochondria (PMID 22476691)
- docosapentaenoic acid results in decreased lipid catabolic process, in Testis, Leydig Cells, Mitochondria (PMID 22476691)
- docosapentaenoic acid results in increased lipid catabolic process, in Testis, Leydig Cells, Mitochondria (PMID 22476691)
- [ammonium 2,3,3,3-tetrafluoro-2-(heptafluoropropoxy)-propanoate affects lipid metabolic process] which results in decreased abundance of docosapentaenoic acid, in Liver (PMID 38583503)
- [Dimethoate co-treated with docosapentaenoic acid] results in decreased phospholipase A2 activity, in Testis, Leydig Cells (PMID 22476691)
- docosapentaenoic acid results in decreased phospholipase A2 activity, in Testis, Leydig Cells (PMID 22476691)
- [Dimethoate co-treated with docosapentaenoic acid] results in decreased prostaglandin biosynthetic process, in Testis, Leydig Cells (PMID 22476691)
- docosapentaenoic acid results in decreased prostaglandin biosynthetic process, in Testis, Leydig Cells (PMID 22476691)
- [Copper Sulfate affects regulation of metabolic process] which results in decreased abundance of docosapentaenoic acid, in Feces (PMID 32027963)
- Dimethoate inhibits the reaction [docosapentaenoic acid results in increased steroid delta-isomerase activity], in Testis, Leydig Cells (PMID 22476691)
- Dimethoate promotes the reaction [docosapentaenoic acid results in decreased steroid delta-isomerase activity], in Testis, Leydig Cells (PMID 22476691)
- docosapentaenoic acid results in decreased steroid delta-isomerase activity, in Testis, Leydig Cells (PMID 22476691)
- docosapentaenoic acid results in increased steroid delta-isomerase activity, in Testis, Leydig Cells (PMID 22476691)
- docosapentaenoic acid results in decreased testosterone biosynthetic process, in Testis, Leydig Cells (PMID 22476691)
